Reaction: NADH + H+ + O2 + Toluene-4-sulfonate <-> NAD+ + H2O + 4-Sulfobenzyl alcohol (SABIO-RK)